Organism: Oceanospirillales/Alteromonadales
Source: RegPrecise 3
Regulator type: Transcription factor
Regulation mode: repressor
Genomes: Chromohalobacter salexigens DSM 3043 (3 genes); Hahella chejuensis KCTC 2396 (5 genes); Marinomonas sp. MWYL1 (5 genes)
Most common sites: GAACGTTACCGCTAACATCG, GAATGTTACCGGTAACATTC, CCTCGTTGCCGGTCGCGCCT, AGGCGCGACCGGCAACGAGG, AAAAGTTACCGGTAACAAAT, GAATGTTACCGGTAACACGC

Regulated gene orthologs, most conserved first:
- gntR (Gluconate utilization transcriptional regulator GntR, LacI family): 3 of 3 genomes (Csal_0927, HCH_03544, Mmwyl1_0694)
- gntK (Thermoresistant gluconokinase (EC 2.7.1.12)): 3 of 3 genomes (Csal_0926, HCH_03543, Mmwyl1_0695)
- gntX (Predicted gluconate TRAP family transporter, DctP subunit): 2 of 3 genomes (HCH_03539, Mmwyl1_0698)
- gntY (Predicted gluconate TRAP family transporter, DctQ subunit): 2 of 3 genomes (HCH_03541, Mmwyl1_0697)
- gntZ (Predicted gluconate TRAP family transporter, DctM subunit): 2 of 3 genomes (HCH_03542, Mmwyl1_0696)
- gntU (Low-affinity gluconate transporter): 1 of 3 genomes (Csal_0925)

Regulog: GntR - Oceanospirillales/Alteromonadales
Biological process: Gluconate utilization
Effector: Gluconate
Regulator family: LacI
